Sodium Selenite (part 2 of 2)
Rattus norvegicus, Comparative Toxicogenomics Database, MeSH D018038

- [Sodium Selenite results in increased abundance of Selenium] inhibits the reaction [[Cadmium Chloride results in increased abundance of Cadmium] which results in increased corticosterone secretion], in Fetus, Serum (PMID 35384129)
- [Sodium Selenite results in increased abundance of Selenium] inhibits the reaction [[Cadmium Chloride results in increased abundance of Cadmium] which results in increased corticosterone secretion], in Serum (PMID 35384129)
- [Sodium Selenite results in increased abundance of Selenium] inhibits the reaction [barium chloride results in increased creatine kinase activity], in Heart (PMID 27941167)
- [[Sodium Selenite results in increased abundance of Selenium] which co-treated with Ascorbic Acid] inhibits the reaction [barium chloride results in increased creatine kinase activity], in Heart (PMID 27941167)
- Sodium Selenite inhibits the reaction [[[lead chloride co-treated with Cadmium Chloride co-treated with Mercuric Chloride co-treated with sodium arsenite] results in increased detection of oxidative stress] which results in increased abundance of Malondialdehyde], in Cerebral Cortex (PMID 36646412)
- Sodium Selenite inhibits the reaction [[[lead chloride co-treated with Cadmium Chloride co-treated with Mercuric Chloride co-treated with sodium arsenite] results in increased detection of oxidative stress] which results in increased abundance of Nitric Oxide], in Cerebellum (PMID 36646412)
- [zinc chloride co-treated with Sodium Selenite] inhibits the reaction [[[lead chloride co-treated with Cadmium Chloride co-treated with Mercuric Chloride co-treated with sodium arsenite] results in increased detection of oxidative stress] which results in increased abundance of Malondialdehyde], in Cerebral Cortex (PMID 36646412)
- [zinc chloride co-treated with Sodium Selenite] inhibits the reaction [[[lead chloride co-treated with Cadmium Chloride co-treated with Mercuric Chloride co-treated with sodium arsenite] results in increased detection of oxidative stress] which results in increased abundance of Nitric Oxide], in Cerebral Cortex (PMID 36646412)
- [zinc chloride co-treated with Sodium Selenite] inhibits the reaction [[[lead chloride co-treated with Cadmium Chloride co-treated with Mercuric Chloride co-treated with sodium arsenite] results in increased detection of oxidative stress] which results in increased abundance of Nitric Oxide], in Cerebellum (PMID 36646412)
- Sodium Selenite inhibits the reaction [sodium arsenite results in decreased follicle-stimulating hormone secretion], in Plasma (PMID 12883085)
- Sodium Selenite inhibits the reaction [Alloxan results in decreased glucose import], in Liver (PMID 25779343)
- Sodium Selenite inhibits the reaction [Alloxan results in decreased glucose metabolic process], in Liver (PMID 25779343)
- [Ascorbic Acid co-treated with beta Carotene co-treated with alpha-Tocopherol co-treated with Sodium Selenite co-treated with Galactosamine] results in increased glutathione biosynthetic process, in Brain (PMID 31022331)
- Sodium Selenite inhibits the reaction [Cadmium Chloride results in decreased glutathione biosynthetic process], in Serum (PMID 24954678)
- [Sodium Selenite results in increased abundance of Selenium] inhibits the reaction [bisphenol A results in decreased glutathione biosynthetic process], in Testis (PMID 30526071)
- Sodium Selenite results in increased glutathione biosynthetic process, in Serum (PMID 24954678)
- [Sodium Selenite co-treated with alpha-Tocopherol] inhibits the reaction [[bisphenol A results in decreased glutathione transferase activity] which results in decreased glutathione derivative biosynthetic process], in Liver (PMID 30057697)
- Sodium Selenite inhibits the reaction [bisphenol A results in decreased glutathione-disulfide reductase (NADPH) activity], in Testis (PMID 39549767)
- [Sodium Selenite co-treated with alpha-Tocopherol] inhibits the reaction [bisphenol A results in increased glutathione metabolic process], in Liver (PMID 30057697)
- [Sodium Selenite co-treated with alpha-Tocopherol] inhibits the reaction [[bisphenol A results in increased glutathione metabolic process] which results in decreased abundance of Glutathione], in Liver (PMID 30057697)
- Sodium Selenite inhibits the reaction [[[lead chloride co-treated with Cadmium Chloride co-treated with Mercuric Chloride co-treated with sodium arsenite] affects glutathione metabolic process] which results in decreased abundance of Glutathione], in Cerebral Cortex (PMID 36646412)
- Sodium Selenite inhibits the reaction [[[lead chloride co-treated with Cadmium Chloride co-treated with Mercuric Chloride co-treated with sodium arsenite] affects glutathione metabolic process] which results in decreased abundance of Glutathione], in Cerebellum (PMID 36646412)
- Sodium Selenite inhibits the reaction [[Matrines affects glutathione metabolic process] which results in decreased abundance of Glutathione], in Heart, Cells, Cultured (PMID 38723914)
- Sodium Selenite inhibits the reaction [sodium arsenite results in decreased glutathione metabolic process], in Liver (PMID 23603382)
- [zinc chloride co-treated with Sodium Selenite] inhibits the reaction [[[lead chloride co-treated with Cadmium Chloride co-treated with Mercuric Chloride co-treated with sodium arsenite] affects glutathione metabolic process] which results in decreased abundance of Glutathione], in Cerebral Cortex (PMID 36646412)
- [zinc chloride co-treated with Sodium Selenite] inhibits the reaction [[[lead chloride co-treated with Cadmium Chloride co-treated with Mercuric Chloride co-treated with sodium arsenite] affects glutathione metabolic process] which results in decreased abundance of Glutathione], in Cerebellum (PMID 36646412)
- [Ascorbic Acid co-treated with beta Carotene co-treated with alpha-Tocopherol co-treated with Sodium Selenite] inhibits the reaction [Galactosamine results in increased glutathione peroxidase activity], in Brain (PMID 31022331)
- lupeol inhibits the reaction [Sodium Selenite results in decreased glutathione peroxidase activity], in Lens, Crystalline (PMID 26697995)
- Sodium Selenite inhibits the reaction [Cadmium Chloride results in decreased glutathione peroxidase activity], in Serum (PMID 24954678)
- Sodium Selenite inhibits the reaction [Mercuric Chloride results in decreased glutathione peroxidase activity], in Testis (PMID 23369933)
- Sodium Selenite inhibits the reaction [Streptozocin results in decreased glutathione peroxidase activity], in Liver (PMID 22476978)
- Sodium Selenite results in decreased glutathione peroxidase activity, in Lens, Crystalline (PMID 26697995)
- Sodium Selenite results in increased glutathione peroxidase activity, in Serum (PMID 24954678)
- [Vitamin E co-treated with Sodium Selenite] inhibits the reaction [Mercuric Chloride results in decreased glutathione peroxidase activity], in Testis (PMID 23369933)
- lupeol inhibits the reaction [Sodium Selenite results in decreased glutathione transferase activity], in Lens, Crystalline (PMID 26697995)
- Sodium Selenite results in decreased glutathione transferase activity, in Lens, Crystalline (PMID 26697995)
- Sodium Selenite inhibits the reaction [Alloxan results in decreased glycogen biosynthetic process], in Liver (PMID 25779343)
- [Sodium Selenite co-treated with alpha-Tocopherol] inhibits the reaction [bisphenol A affects heme metabolic process], in Blood (PMID 30057697)
- [Sodium Selenite co-treated with alpha-Tocopherol] inhibits the reaction [[bisphenol A affects heme metabolic process] which results in increased abundance of Bilirubin], in Blood (PMID 30057697)
- [Sodium Selenite co-treated with alpha-Tocopherol] inhibits the reaction [bisphenol A results in increased hemoglobin catabolic process], in Blood (PMID 30057697)
- [Ascorbic Acid co-treated with beta Carotene co-treated with alpha-Tocopherol co-treated with Sodium Selenite] inhibits the reaction [Galactosamine results in increased lactate dehydrogenase activity], in Brain (PMID 31022331)
- Sodium Selenite inhibits the reaction [Alloxan results in increased lactate dehydrogenase activity], in Liver (PMID 25779343)
- [Sodium Selenite results in increased abundance of Selenium] inhibits the reaction [barium chloride results in increased lactate dehydrogenase activity], in Heart (PMID 27941167)
- [[Sodium Selenite results in increased abundance of Selenium] which co-treated with Ascorbic Acid] inhibits the reaction [barium chloride results in increased lactate dehydrogenase activity], in Heart (PMID 27941167)
- Sodium Selenite inhibits the reaction [bisphenol A results in increased leukocyte migration involved in inflammatory response], in Lung, Lymphocytes (PMID 28285737)
- [[gluconic acid results in increased abundance of Magnesium] co-treated with [Sodium Selenite results in increased abundance of Selenium]] inhibits the reaction [Dietary Fats results in increased lipid catabolic process], in Serum (PMID 30031400)
- lupeol inhibits the reaction [Sodium Selenite results in increased lipid catabolic process], in Lens, Crystalline (PMID 26697995)
- Sodium Selenite inhibits the reaction [bisphenol A results in increased lipid catabolic process], in Lung (PMID 28285737)
- Sodium Selenite inhibits the reaction [Cadmium Chloride results in increased lipid catabolic process], in Serum (PMID 24954678)
- Sodium Selenite inhibits the reaction [Mercuric Chloride affects lipid catabolic process], in Brain (PMID 25947387)
- Sodium Selenite inhibits the reaction [Mercuric Chloride results in increased lipid catabolic process], in Testis (PMID 23369933)
- [Sodium Selenite results in increased abundance of Selenium] inhibits the reaction [[bisphenol A results in increased lipid catabolic process] which results in increased abundance of Malondialdehyde], in Testis (PMID 30526071)
- Sodium Selenite results in increased lipid catabolic process, in Lens, Crystalline (PMID 26697995)
- [Vitamin E co-treated with Sodium Selenite] inhibits the reaction [Mercuric Chloride results in increased lipid catabolic process], in Testis (PMID 23369933)
- [[gluconic acid results in increased abundance of Magnesium] co-treated with [Sodium Selenite results in increased abundance of Selenium]] inhibits the reaction [Dietary Fats results in increased lipid droplet formation], in Liver (PMID 30031400)
- [Sodium Selenite co-treated with alpha-Tocopherol] inhibits the reaction [bisphenol A results in increased lipid oxidation], in Liver (PMID 30057697)
- [Sodium Selenite co-treated with alpha-Tocopherol] inhibits the reaction [[bisphenol A results in increased lipid oxidation] which results in increased abundance of Malondialdehyde], in Liver (PMID 30057697)
- [Sodium Selenite co-treated with Plant Extracts] inhibits the reaction [sodium arsenite results in increased lipid oxidation], in Liver (PMID 26085057)
- [Sodium Selenite co-treated with Plant Extracts] inhibits the reaction [[sodium arsenite results in increased lipid oxidation] which results in increased abundance of Malondialdehyde], in Liver (PMID 26085057)
- Sodium Selenite inhibits the reaction [Hydrogen Peroxide results in increased lipid oxidation], in Myoblasts, Cardiac, Cell Line (PMID 28544404)
- Sodium Selenite inhibits the reaction [[Hydrogen Peroxide results in increased lipid oxidation] which results in increased abundance of Malondialdehyde], in Myoblasts, Cardiac, Cell Line (PMID 28544404)
- Sodium Selenite inhibits the reaction [sodium arsenite affects lipid oxidation], in Liver (PMID 23603382)
- Sodium Selenite inhibits the reaction [sodium arsenite results in increased lipid oxidation], in Liver (PMID 26085057)
- Sodium Selenite inhibits the reaction [[sodium arsenite results in increased lipid oxidation] which results in increased abundance of Malondialdehyde], in Liver (PMID 26085057)
- Sodium Selenite inhibits the reaction [Cadmium Chloride results in increased membrane lipid catabolic process], in Testis (PMID 20643113)
- Sodium Selenite inhibits the reaction [sodium aescinate results in increased membrane lipid catabolic process], in Kidney, Cell Line (PMID 38364601)
- Sodium Selenite results in decreased membrane lipid catabolic process, in Liver (PMID 6524888)
- [Sodium Selenite results in increased abundance of Selenium] inhibits the reaction [[barium chloride results in increased membrane lipid catabolic process] which results in increased abundance of Malondialdehyde], in Heart (PMID 27941167)
- [[Sodium Selenite results in increased abundance of Selenium] which co-treated with Ascorbic Acid] inhibits the reaction [[barium chloride results in increased membrane lipid catabolic process] which results in increased abundance of Malondialdehyde], in Heart (PMID 27941167)
- Sodium Selenite inhibits the reaction [bisphenol A results in increased negative regulation of catalase activity], in Testis (PMID 39549767)
- Sodium Selenite inhibits the reaction [Hydrogen Peroxide results in increased negative regulation of cell population proliferation], in Myoblasts, Cardiac, Cell Line (PMID 28544404)
- Sodium Selenite inhibits the reaction [sodium arsenite affects negative regulation of dopamine secretion], in Plasma (PMID 12883085)
- Sodium Selenite inhibits the reaction [sodium arsenite affects negative regulation of estradiol secretion], in Plasma (PMID 12883085)
- [Sodium Selenite co-treated with alpha-Tocopherol] inhibits the reaction [bisphenol A results in increased negative regulation of glutathione peroxidase activity], in Liver (PMID 30057697)
- Sodium Selenite inhibits the reaction [sodium aescinate results in increased negative regulation of glutathione peroxidase activity], in Kidney, Cell Line (PMID 38364601)
- [Sodium Selenite results in increased abundance of Selenium] inhibits the reaction [barium chloride results in increased negative regulation of glutathione peroxidase activity], in Heart (PMID 27941167)
- [[Sodium Selenite results in increased abundance of Selenium] which co-treated with Ascorbic Acid] inhibits the reaction [barium chloride results in increased negative regulation of glutathione peroxidase activity], in Heart (PMID 27941167)
- Sodium Selenite inhibits the reaction [Matrines results in increased negative regulation of mitochondrial membrane potential], in Heart, Cells, Cultured (PMID 38723914)
- Sodium Selenite inhibits the reaction [sodium arsenite affects negative regulation of norepinephrine secretion], in Plasma (PMID 12883085)
- Sodium Selenite inhibits the reaction [sodium arsenite results in decreased negative regulation of peroxidase activity], in Ovary (PMID 12883085)
- Sodium Selenite inhibits the reaction [sodium arsenite results in decreased negative regulation of peroxidase activity], in Uterus (PMID 12883085)
- Sodium Selenite inhibits the reaction [bisphenol A results in increased negative regulation of superoxide dismutase activity], in Testis (PMID 39549767)
- Sodium Selenite inhibits the reaction [Hydrogen Peroxide results in increased negative regulation of superoxide dismutase activity], in Myoblasts, Cardiac, Cell Line (PMID 28544404)
- [Sodium Selenite results in increased abundance of Selenium] inhibits the reaction [barium chloride results in increased negative regulation of superoxide dismutase activity], in Heart (PMID 27941167)
- Sodium Selenite inhibits the reaction [sodium arsenite results in increased negative regulation of testosterone secretion], in Heart, Blood, Serum (PMID 39354181)
- Sodium Selenite inhibits the reaction [sodium arsenite affects ovulation cycle process], in Uterus (PMID 12883085)
- Sodium Selenite inhibits the reaction [sodium arsenite affects ovulation cycle process], in Ovary (PMID 12883085)
- [Sodium Selenite results in increased abundance of Selenium] inhibits the reaction [[Cadmium Chloride results in increased abundance of Cadmium] which affects placenta blood vessel development], in Placenta, Capillaries (PMID 35384129)
- [Sodium Selenite co-treated with alpha-Tocopherol] inhibits the reaction [bisphenol A affects plasma lipoprotein particle assembly], in Blood (PMID 30057697)
- [Sodium Selenite co-treated with alpha-Tocopherol] inhibits the reaction [[bisphenol A affects plasma lipoprotein particle assembly] which results in decreased abundance of Cholesterol, HDL], in Blood (PMID 30057697)
- [Sodium Selenite co-treated with alpha-Tocopherol] inhibits the reaction [[bisphenol A affects plasma lipoprotein particle assembly] which results in increased abundance of Cholesterol, LDL], in Blood (PMID 30057697)
- Sodium Selenite inhibits the reaction [citreoviridin results in increased positive regulation of apoptotic DNA fragmentation], in Myocytes, Cardiac, Cell Line (PMID 31419397)
- Sodium Selenite inhibits the reaction [Hydrogen Peroxide results in increased positive regulation of apoptotic process], in Myoblasts, Cardiac, Cell Line (PMID 28544404)
- Sodium Selenite inhibits the reaction [Sodium Fluoride results in increased positive regulation of apoptotic process], in Kidney (PMID 36736877)
- Sodium Selenite inhibits the reaction [citreoviridin results in increased positive regulation of autophagosome assembly], in Myocytes, Cardiac, Cell Line (PMID 31419397)
- [Sodium Selenite co-treated with alpha-Tocopherol] inhibits the reaction [bisphenol A results in increased positive regulation of cellular extravasation], in Liver, Leukocytes (PMID 30057697)
- Sodium Selenite inhibits the reaction [sodium arsenite affects positive regulation of cellular response to oxidative stress], in Liver (PMID 23603382)
- Sodium Selenite inhibits the reaction [sodium arsenite results in increased positive regulation of histone H3-K14 acetylation], in Testis (PMID 39354181)
- [Sodium Selenite results in increased abundance of Selenium] inhibits the reaction [barium chloride results in increased positive regulation of hydrogen peroxide biosynthetic process], in Heart (PMID 27941167)
- [[Sodium Selenite results in increased abundance of Selenium] which co-treated with Ascorbic Acid] inhibits the reaction [barium chloride results in increased positive regulation of hydrogen peroxide biosynthetic process], in Heart (PMID 27941167)
- Sodium Selenite inhibits the reaction [bisphenol A results in increased positive regulation of inflammatory response], in Liver, Portal System (PMID 33847390)
- Sodium Selenite inhibits the reaction [bisphenol A results in increased positive regulation of lipid catabolic process], in Blood, Serum (PMID 33847390)
- Sodium Selenite inhibits the reaction [bisphenol A results in increased positive regulation of lipid catabolic process], in Testis (PMID 39549767)
- Sodium Selenite inhibits the reaction [Sodium Fluoride results in increased positive regulation of lipid metabolic process], in Kidney (PMID 36736877)
- [Sodium Selenite co-treated with coenzyme Q10] inhibits the reaction [[Cadmium Chloride results in increased positive regulation of luteinizing hormone secretion] which results in increased abundance of Luteinizing Hormone], in Testis (PMID 37967787)
- [Sodium Selenite co-treated with alpha-Tocopherol] inhibits the reaction [bisphenol A results in increased positive regulation of necrotic cell death], in Liver, Hepatocytes (PMID 30057697)
- [Sodium Selenite co-treated with Plant Extracts] inhibits the reaction [sodium arsenite results in increased positive regulation of nitric oxide biosynthetic process], in Liver (PMID 26085057)
- Sodium Selenite inhibits the reaction [sodium arsenite results in increased positive regulation of nitric oxide biosynthetic process], in Liver (PMID 26085057)
- Sodium Selenite inhibits the reaction [Sodium Fluoride results in increased positive regulation of reactive oxygen species biosynthetic process], in Kidney (PMID 36736877)
- [Sodium Selenite results in increased abundance of Selenium] inhibits the reaction [barium chloride results in increased positive regulation of response to oxidative stress], in Heart (PMID 27941167)
- [[Sodium Selenite results in increased abundance of Selenium] which co-treated with Ascorbic Acid] inhibits the reaction [barium chloride results in increased positive regulation of response to oxidative stress], in Heart (PMID 27941167)
- Sodium Selenite inhibits the reaction [sodium arsenite affects positive regulation of serotonin secretion], in Plasma (PMID 12883085)
- [Sodium Selenite co-treated with Plant Extracts] inhibits the reaction [sodium arsenite results in increased protein oxidation], in Liver (PMID 26085057)
- 2-thiomalic acid inhibits the reaction [Sodium Selenite results in increased reactive oxygen species metabolic process], in Liver (PMID 24140496)
- Carbonyl Cyanide m-Chlorophenyl Hydrazone inhibits the reaction [Sodium Selenite results in increased reactive oxygen species metabolic process], in Liver (PMID 24140496)
- etomoxir inhibits the reaction [Sodium Selenite results in increased reactive oxygen species metabolic process], in Liver (PMID 24140496)
- INS1 protein inhibits the reaction [Sodium Selenite results in increased reactive oxygen species metabolic process], in Hepatocytes, Cell Line (PMID 24140496)
- mitoquinone inhibits the reaction [Sodium Selenite results in increased reactive oxygen species metabolic process], in Liver (PMID 24140496)
- mitoquinone inhibits the reaction [Sodium Selenite results in increased reactive oxygen species metabolic process], in Hepatocytes, Cell Line (PMID 24140496)
- Oligomycins inhibits the reaction [Sodium Selenite results in increased reactive oxygen species metabolic process], in Liver (PMID 24140496)
- picolinic acid inhibits the reaction [Sodium Selenite results in increased reactive oxygen species metabolic process], in Liver (PMID 24140496)
- Rotenone inhibits the reaction [Sodium Selenite results in increased reactive oxygen species metabolic process], in Liver (PMID 24140496)
- Rotenone inhibits the reaction [Sodium Selenite results in increased reactive oxygen species metabolic process], in Hepatocytes, Cell Line (PMID 24140496)
- Sodium Salicylate inhibits the reaction [Sodium Selenite results in increased reactive oxygen species metabolic process], in Liver (PMID 24140496)
- Sodium Salicylate inhibits the reaction [Sodium Selenite results in increased reactive oxygen species metabolic process], in Hepatocytes, Cell Line (PMID 24140496)
- Sodium Selenite inhibits the reaction [[Matrines affects reactive oxygen species metabolic process] which results in increased abundance of Reactive Oxygen Species], in Heart, Cells, Cultured (PMID 38723914)
- Sodium Selenite inhibits the reaction [[sodium aescinate affects reactive oxygen species metabolic process] which results in increased abundance of Reactive Oxygen Species], in Kidney, Cell Line (PMID 38364601)
- Sodium Selenite results in increased reactive oxygen species metabolic process, in Liver (PMID 24140496)
- Sodium Selenite results in increased reactive oxygen species metabolic process, in Hepatocytes, Cell Line (PMID 24140496)
- Sodium Selenite inhibits the reaction [bisphenol A results in increased regulation of lipoprotein lipid oxidation], in Testis (PMID 39549767)
- Sodium Selenite affects response to sodium arsenite, in Ovary (PMID 12883085)
- Sodium Selenite affects response to sodium arsenite, in Uterus (PMID 12883085)
- Sodium Selenite inhibits the reaction [bisphenol A results in decreased seminiferous tubule development], in Testis, Seminiferous Tubules (PMID 39549767)
- Sodium Selenite inhibits the reaction [bisphenol A results in decreased spermatogenesis], in Testis, Seminiferous Tubules, Spermatogonia (PMID 39549767)
- Sodium Selenite inhibits the reaction [bisphenol A results in decreased sperm motility], in Testis, Spermatozoa (PMID 39549767)
- Sodium Selenite inhibits the reaction [sodium arsenite results in decreased sperm motility], in Testis, Spermatozoa (PMID 39354181)
- [Ascorbic Acid co-treated with beta Carotene co-treated with alpha-Tocopherol co-treated with Sodium Selenite] inhibits the reaction [Galactosamine results in increased superoxide dismutase activity], in Brain (PMID 31022331)
- lupeol inhibits the reaction [Sodium Selenite results in decreased superoxide dismutase activity], in Lens, Crystalline (PMID 26697995)
- Sodium Selenite inhibits the reaction [bisphenol A results in decreased superoxide dismutase activity], in Lung (PMID 28285737)
- Sodium Selenite inhibits the reaction [Cadmium Chloride results in decreased superoxide dismutase activity], in Serum (PMID 24954678)
- Sodium Selenite inhibits the reaction [Mercuric Chloride results in decreased superoxide dismutase activity], in Testis (PMID 23369933)
- Sodium Selenite inhibits the reaction [Streptozocin results in decreased superoxide dismutase activity], in Liver (PMID 22476978)
- Sodium Selenite results in decreased superoxide dismutase activity, in Lens, Crystalline (PMID 26697995)
- [Vitamin E co-treated with Sodium Selenite] inhibits the reaction [Mercuric Chloride results in decreased superoxide dismutase activity], in Testis (PMID 23369933)
- [Sodium Selenite co-treated with coenzyme Q10] inhibits the reaction [[Cadmium Chloride results in decreased testosterone biosynthetic process] which results in decreased abundance of Testosterone], in Testis (PMID 37967787)
- Sodium Selenite inhibits the reaction [bisphenol A results in decreased testosterone dehydrogenase [NAD(P)] activity], in Testis (PMID 39549767)
- [[gluconic acid results in increased abundance of Magnesium] co-treated with [Sodium Selenite results in increased abundance of Selenium]] inhibits the reaction [Dietary Fats results in increased triglyceride biosynthetic process], in Serum (PMID 30031400)
- [Sodium Selenite co-treated with alpha-Tocopherol] inhibits the reaction [bisphenol A results in decreased triglyceride homeostasis], in Blood (PMID 30057697)
- [Sodium Selenite co-treated with alpha-Tocopherol] inhibits the reaction [[bisphenol A results in decreased triglyceride homeostasis] which results in increased abundance of Triglycerides], in Blood (PMID 30057697)
- [Sodium Selenite results in increased abundance of Selenium] inhibits the reaction [[barium chloride affects triglyceride homeostasis] which results in increased abundance of Triglycerides], in Plasma (PMID 27941167)
- [[Sodium Selenite results in increased abundance of Selenium] which co-treated with Ascorbic Acid] inhibits the reaction [[barium chloride affects triglyceride homeostasis] which results in increased abundance of Triglycerides], in Plasma (PMID 27941167)
